cytotoxic necrotizing factor type 1
Homo sapiens, Comparative Toxicogenomics Database, MeSH C060296

Interactions in context:
- cytotoxic necrotizing factor type 1 results in increased expression of and results in increased activity of RHOB protein (PMID 23732113)
